Regulator: ZNF543 (zinc finger protein 543)
Species: Homo sapiens
Database: CollecTRI2
Regulator class: DNA-binding transcription factor
Content: signed links from curated resources and from text mining of abstracts (ExTRI2); counts in brackets are statements of an increase or a decrease

Repressed targets (1):
- TRIM28 (tripartite motif containing 28): ExTRI2 (1 up, 1 down); PMID 35467255
